2,6-diamino-4-hydroxy-5-formamidopyrimidine
Homo sapiens, Comparative Toxicogenomics Database, MeSH C071023

Interactions in context:
- NEIL1 protein affects the metabolism of 2,6-diamino-4-hydroxy-5-formamidopyrimidine (PMID 17389588)
